nucleoside oxidase
Rhea reaction RHEA:28651

Enzyme classification: EC 1.1.3.28, nucleoside oxidase
Equation: inosine + O2 = 9-riburonosylhypoxanthine + H2O + H(+)
Left side:
- inosine: CHEBI:17596; formula C10H12N4O5, charge 0; SMILES OC[C@H]1O[C@@H](n2cnc3c(O)ncnc32)[C@H](O)[C@@H]1O
- O2 [dioxygen]: CHEBI:15379; formula O2, charge 0; SMILES O=O
Right side:
- 9-riburonosylhypoxanthine [9-riburonosylhypoxanthine(1−)]: CHEBI:58218; formula C10H9N4O6, charge -1; SMILES O=C([O-])[C@H]1O[C@@H](n2cnc3c(=O)[nH]cnc32)[C@H](O)[C@@H]1O
- H2O [water]: CHEBI:15377; formula H2O, charge 0; SMILES O
- H(+) [hydron]: CHEBI:15378; formula H, charge 1; SMILES [H+]
Reaction SMILES (left to right): OC[C@H]1O[C@@H](N2C=NC3=C(O)N=CN=C32)[C@H](O)[C@@H]1O.O=O>>O=C1NC=NC2=C1N=CN2[C@@H]1O[C@H](C(=O)[O-])[C@@H](O)[C@H]1O.[H]O[H].[H+]
Status: approved, chemically balanced.
Gene Ontology function: GO:0033715 nucleoside oxidase activity
Cross-references: MetaCyc NUCLEOSIDE-OXIDASE-RXN; KEGG R05821
Comment: Published in: Hoshino, M., Isono, Y., Sudo, T. Production of a new enzyme, nucleoside oxidase, by Pseudomonas maltophilia LB-86 Agric. Biol. Chem. 53, 399-403 (1989) Isono, Y, Sudo, T., Hoshino, M. Purification and reaction of a new enzyme, nucleoside oxidase. Agric. Biol. Chem. 53:1663-1669 (1989) Multi-step reaction: RHEA:23036 and RHEA:19957
